archaea-specific RecJ-like exonuclease
KEGG ortholog K07463

Functional classification:
  KEGG Orthology (KO) > Not Included in Pathway or Brite > Unclassified: genetic information processing > Replication and repair

Cross-references:
  COG: COG1107
